EC 4.1.1.79: sulfopyruvate decarboxylase

Other names: sulfopyruvate carboxy-lyase
Class: Lyases (EC 4.-.-.-) > Carbon-carbon lyases (EC 4.1.-.-) > Carboxy-lyases (EC 4.1.1.-)
Reaction catalysed:
- 3-sulfopyruvate + H(+) = sulfoacetaldehyde + CO2
Rhea reactions: 3-sulfopyruvate + H(+) = sulfoacetaldehyde + CO2 (RHEA:20948)
Comments:
- Does not decarboxylate pyruvate or phosphonopyruvate.
- The enzyme appears to be oxygen-sensitive.
Cofactors recorded on its proteins: thiamine diphosphate (4)
Pathways recorded on its proteins:
- Cofactor biosynthesis; coenzyme M biosynthesis; sulfoacetaldehyde from phosphoenolpyruvate and sulfite (6)
- Cofactor biosynthesis; coenzyme M biosynthesis (1)

Swiss-Prot proteins (7 in 4 organisms):
- Methanocaldococcus jannaschii (strain ATCC 43067 / DSM 2661 / JAL-1 / JCM 10045 / NBRC 100440) (Methanococcus jannaschii): comD (P58415), comE (P58416)
- Methanococcus maripaludis (strain DSM 14266 / JCM 13030 / NBRC 101832 / S2 / LL): comD (Q6M060), comE (Q6LWM0)
- Methanosarcina acetivorans (strain ATCC 35395 / DSM 2834 / JCM 12185 / C2A): comDE (Q8TKU6)
- Methanothermobacter thermautotrophicus (strain ATCC 29096 / DSM 1053 / JCM 10044 / NBRC 100330 / Delta H) (Methanobacterium thermoautotrophicum): comD (O27274), comE (O27275)
